Organism: Homo sapiens

Ligands in cell-cell communication lists:
- EFNB1 (Ephrin-B1): listed by Baccin 2019 (via LIANA), CellCall (via LIANA), CellChatDB (via LIANA), CellChatDB v2, CellPhoneDB (via LIANA), CellPhoneDB v5, CellTalkDB, Cellinker (via LIANA), ConnectomeDB2025, EMBRACE (via LIANA), HPMR (via LIANA), ICELLNET (via LIANA), ICELLNET v2, LIANA consensus, LRdb, NicheNet v1, NicheNet v2, OmniPath ligrecextra, Pavlicev 2017, Ramilowski 2015, connectomeDB2020, iTALK; EPHB signalling; cell-cell contact; Signaling by Ephrin; ligand-receptor; Growth factor: Ephrins; plasma membrane ligand; literature supported; stimulation; PMID 15114347, 24003208, 11114742, 9330863, 11713248, 10669731, 12223469, 15777695, 22568954, 9267020, 23331499
- EFNB2 (Ephrin-B2): listed by Baccin 2019 (via LIANA), CellCall (via LIANA), CellChatDB (via LIANA), CellChatDB v2, CellPhoneDB v5, CellTalkDB, Cellinker (via LIANA), ConnectomeDB2025, EMBRACE (via LIANA), HPMR (via LIANA), ICELLNET v2, LIANA consensus, LRdb, NicheNet v1, NicheNet v2, OmniPath ligrecextra, Pavlicev 2017, Ramilowski 2015, connectomeDB2020, iTALK; EPHB signalling; cell-cell contact; Signaling by Ephrin; ligand-receptor; Growth factor: Ephrins; plasma membrane ligand; literature supported; stimulation; PMID 15114347, 24003208, 9330863, 10066262, 8559144, 15777695, 22568954, 11114742, 9576626, 23331499
- EFNB3 (Ephrin-B3): listed by CellCall (via LIANA), CellChatDB (via LIANA), CellChatDB v2, CellPhoneDB (via LIANA), CellPhoneDB v5, CellTalkDB, Cellinker (via LIANA), ConnectomeDB2025, EMBRACE (via LIANA), ICELLNET v2, LIANA consensus, LRdb, NicheNet v1, NicheNet v2, OmniPath ligrecextra, Pavlicev 2017, Ramilowski 2015, connectomeDB2020, iTALK; EPHB signalling; cell-cell contact; Signaling by Ephrin; ligand-receptor; Growth factor: Ephrins; plasma membrane ligand; inferred from the human pair; putative; PMID 15114347, 24003208, 11114742, 22568954, 25100946, 28589441
- EFNA3 (Ephrin-A3): listed by Baccin 2019 (via LIANA), CellTalkDB, EMBRACE (via LIANA), LIANA consensus, LRdb, NicheNet v1, NicheNet v2, OmniPath ligrecextra, Ramilowski 2015, connectomeDB2020, iTALK; plasma membrane ligand; literature supported; stimulation; PMID 9330863
- EFNA5 (Ephrin-A5): listed by CellTalkDB, EMBRACE (via LIANA), LIANA consensus, LRdb, NicheNet v1, NicheNet v2, OmniPath ligrecextra, Ramilowski 2015, connectomeDB2020, iTALK; plasma membrane ligand; literature supported; predicted; PMID 9245480
- EFNA1 (Ephrin-A1): listed by CellTalkDB, EMBRACE (via LIANA), LIANA consensus, LRdb, NicheNet v1, NicheNet v2, OmniPath ligrecextra, Ramilowski 2015, iTALK; literature supported; predicted; PMID 8755474, 8070404, 7973638
- EFNA4 (Ephrin-A4): listed by ConnectomeDB2025, NicheNet v1; inferred from the human pair; predicted; PMID 22568954
- 24-Epibrassinolide: listed by MetaLinksDB; metabolite binding; score 339
- ADP: listed by MetaLinksDB; metabolite binding; score 973
- B4DXG7: listed by OmniPath ligrecextra; PMID 9330863
- EFNA2 (Ephrin-A2): listed by NicheNet v1; predicted
- Fumaric acid: listed by MetaLinksDB; metabolite binding; score 428
- L-2,4-diaminobutyric acid: listed by MetaLinksDB; metabolite binding; score 428
- Sulfate: listed by MetaLinksDB; metabolite binding; score 800
- Sunitinib: listed by MetaLinksDB; metabolite binding; score 522; metabolite inhibition
- beta-Sitostenone: listed by MetaLinksDB; metabolite binding; score 428

Receptor: EPHB1
Protein name: Ephrin type-B receptor 1